EC 2.7.2.3: phosphoglycerate kinase (BRENDA) (part 4 of 10)
Reaction: ATP + 3-phospho-D-glycerate = ADP + 3-phospho-D-glyceroyl phosphate

Thomas, T.M.; Scopes, R.K. The effects of temperature on the kinetics and stability of mesophilic and thermophilic 3-phosphoglycerate kinases (1998), Biochem. J., 330, 1087-1095.
Organisms: Thermoanaerobacter sp., Thermoanaerobacter sp. Rt8.G4, Zymomonas mobilis
Protein: formerly Thermoanaerobium brockii strain Rt8.G4 [Thermoanaerobacter sp.]; ATCC 29191 [Zymomonas mobilis]
Substrates and products: ATP + 3-phospho-D-glycerate <=> ADP + 1,3-diphosphoglycerate [Zymomonas mobilis, Thermoanaerobacter sp., Thermoanaerobacter sp. Rt8.G4]
Cofactors: ADP [Zymomonas mobilis, Thermoanaerobacter sp.]; ATP (required as phosphate donor) [Zymomonas mobilis, Thermoanaerobacter sp.]
KM: temperature-dependence of the kinetics [Zymomonas mobilis, Thermoanaerobacter sp.]
kcat: temperature-dependence of kinetic [Zymomonas mobilis, Thermoanaerobacter sp.]
Molecular weight: 42000 Da (gel filtration) [Thermoanaerobacter sp.]; 44000 Da (gel filtration) [Zymomonas mobilis]
pH optimum: 5.5 [Thermoanaerobacter sp.]; 6 (assay at) [Zymomonas mobilis]
Temperature optimum: 63 °C [Zymomonas mobilis]; 70 °C [Thermoanaerobacter sp.]
Thermal stability: thermal analysis [Zymomonas mobilis, Thermoanaerobacter sp.]
Cloning: expression in Escherichia coli [Zymomonas mobilis]
Purification: native from Zymomonas mobilis, and recombinant from Escherichia coli [Zymomonas mobilis]

Bernstein, B.E.; Hol, W.G. Crystal structures of substrates and products bound to the phosphoglycerate kinase active site reveal the catalytic mechanism (1998), Biochemistry, 37, 4429-4436.
Organisms: Trypanosoma brucei
Reaction and mechanism: ATP + 3-phospho-D-glycerate = ADP + 3-phospho-D-glyceroyl phosphate (mechanism); ATP + 3-phospho-D-glycerate = ADP + 3-phospho-D-glyceroyl phosphate (substrate binding)
Substrates and products: ATP + 3-phospho-D-glycerate <=> ADP + 1,3-diphosphoglycerate
Cofactors: ADP; ATP (true substrate is the magnesium complexes of ATP); ATP (required as phosphate donor)
Subunits: ternary structure; structure model
Molecular weight: 180000 Da (ternary complex of 2 dimers build of 4 enzyme molecules, crystal structure determination)
Crystal structure: purified, recombinant enzyme is crystallized as a ternary complex by vapour diffusion method, 10°C, protein solution: 6 mg/ml, 10 mM 3-phospho-D-glycerate, 10 mM MgADP, 25 mM Tris, pH 7.5, 50 mM NaCl, 10 m DTT, plus equal volume of 2.5 M sodium potassium phosphate, pH 8.0; purified, recombinant enzyme is crystallized in complex with nucleotide analogue Mg-beta,gamma-imido-adenosine-5'-triphosphate by vapour diffusion method, 10°C, protein solution: 6 mg/ml, 10 mM 3-phospho-D-glycerate, 10 mM MgADP-, 25 mM Tris, pH 7.5, 50 mM NaCl, 10 m DTT, plus equal volume of 2.5 M sodium potassium phosphate, pH 7.5; structure determination and analysis

Szilagyi, A.N.; Vas, M. Anion activation of 3-phosphoglycerate kinase requires domain closure (1998), Biochemistry, 37, 8551-8563.
Organisms: Sus scrofa
Substrates and products: ATP + 3-phospho-D-glycerate <=> ADP + 1,3-diphosphoglycerate; enzyme is regulated by multivalent anions; 2-domain hinge-binding enzyme
Cofactors: ADP; ATP (required as phosphate donor)
Metals and ions: Mg2+ (required)
Activators (+): enzyme is regulated by multivalent anions, overview
Inhibitors (-): 1,5-Bisphosphonopentane (competitive); 2,3-diphosphoglycerate; 2-Phosphoglycolate (competitive); adenosine; Glycerol 2-phosphate (competitive); glycerol 3-phosphate (competitive); double-inhibition studies, kinetics, modeling of inhibitor binding, e.g. phosphate; enzyme is regulated by multivalent anions, overview; phosphate; SO42-
Ki: 0.35 mM for 2,3-diphosphoglycerate (pH 7.5, 20°C, versus 3-phospho-D-glycerate); 0.7 mM for glycerol 3-phosphate (pH 7.5, 20°C, versus 3-phospho-D-glycerate); 4 mM for 2-Phosphoglycolate (pH 7.5, 20°C, versus 3-phospho-D-glycerate); 8.3 mM for phosphate (pH 7.5, 20°C, versus 3-phospho-D-glycerate); 9.6 mM for Glycerol 2-phosphate (pH 7.5, 20°C, versus 3-phospho-D-glycerate); 14 mM for sulfate (pH 7.5, 20°C, versus 3-phospho-D-glycerate); 26 mM for 1,5-Bisphosphonopentane (pH 7.5, 20°C, versus 3-phospho-D-glycerate)
KM: kinetics
Source tissue: muscle
pH optimum: 7.5 (assay at)
Temperature optimum: 20 °C (assay at)

Zomer, A.W.; Allert, S.; Chevalier, N.; Callens, M.; Opperdoes, F.R.; Michels, P.A. Purification and characterisation of the phosphoglycerate kinase isoenzymes of Trypanosoma brucei expressed in Escherichia coli (1998), Biochim. Biophys. Acta, 1386, 179-188.
Organisms: Trypanosoma brucei
Protein: glycosomal PGKA and cytosolic PGKB isozymes
Substrates and products: ATP + 3-phospho-D-glycerate <=> ADP + 1,3-diphosphoglycerate
Cofactors: ADP; ATP (required as phosphate donor)
Inhibitors (-): Ib1 (isozymes are differntly sensitive); suramin (isozymes are differently sensitive)
KM: 0.21 mM for ATP (recombinant cytosolic isozyme, pH 7.6, 25°C); 0.28 mM for ATP (native glycosomal isozyme, pH 7.6, 25°C); 0.29 mM for ATP (recombinant glycosomal isozyme, pH 7.6, 25°C); 0.33 mM for ATP (recombinant truncated glycosomal isozyme, pH 7.6, 25°C); 0.46 mM for ATP (native glycosomal isozyme, pH 7.6, 25°C); 1.25 mM for 3-phospho-D-glycerate (native cytosolic isozyme, pH 7.6, 25°C); 1.55 mM for 3-phospho-D-glycerate (native glycosomal isozyme, pH 7.6, 25°C); 2 mM for 3-phospho-D-glycerate (recombinant glycosomal isozyme and native cytosoli isozyme, pH 7.6, 25°C); 11.9 mM for 3-phospho-D-glycerate (recombinant truncated glycosomal isozyme, pH 7.6, 25°C)
Specific activity: 159 µmol/min/mg (purified recombinant truncated glycosomal isozyme); 159 µmol/min/mg (purified recombinant cytosolic isozyme); 1311 µmol/min/mg (purified recombinant glycosomal isozyme)
Localisation: cytosol (cytosolic isozyme)
Subunits: x * 47000, glycosomal isozyme, SDS-PAGE; dimer (x * 45000, cytosolic and truncated glycosomal isozymes, SDS-PAGE)
Molecular weight: 45000 Da (x * 45000, cytosolic and truncated glycosomal isozymes, SDS-PAGE); 47000 Da (x * 47000, glycosomal isozyme, SDS-PAGE)
Temperature optimum: 25 °C
pI: 6.3-6.8 (native cytosolic isozyme, isoelectric focusing); 6.5 (recombinant cytosolic isozyme, isoelectric focussing); 9.2 (truncated glycosomal isozyme, isoelectric focusing); 9.3 (glycosomal isozyme, isoelectric focusing)
Cloning: expression of the glycosomal enzyme lacking the C-terminal glycosome-specific 20-residue signal sequence, in Escherichia coli; overexpression of glycosomal and cytosolic isozymes in Escherichia coli BL21
Purification: 2 isozymes and the truncated glycosomal isozyme, recombinant from Escherichia coli, to near homogeneity

Mizuno, Y.; Ohshima, M.; Yao, Y.; Shibasaki, R.; Takahashi, R.; Tokuyama, T. Purification and comparison of phosphoglycerate kinases from nitrifying bacteria (1998), J. Ferment. Bioeng., 86, 346-350.
Organisms: Nitrobacter winogradskyi, Nitrosomonas europaea, Nitrosomonas sp. K1, Nitrosomonas sp. TNO632, Rhodopseudomonas palustris, Rhodopseudomonas palustris JCM 2524
Protein: IFO 14297 [Nitrobacter winogradskyi]; ATCC 25978T [Nitrosomonas europaea]; strain JCM2524 [Rhodopseudomonas palustris, Rhodopseudomonas palustris JCM 2524]
Substrates and products: ATP + 3-phospho-D-glycerate <=> ADP + 1,3-diphosphoglycerate [Rhodopseudomonas palustris, Nitrobacter winogradskyi, Nitrosomonas sp. TNO632, Rhodopseudomonas palustris JCM 2524]; ATP + 3-phospho-D-glycerate <=> ADP + 1,3-diphosphoglycerate (specific for ATP) [Nitrosomonas europaea, Nitrosomonas sp. K1]
Cofactors: ADP [Rhodopseudomonas palustris, Nitrosomonas europaea, Nitrobacter winogradskyi, Nitrosomonas sp. TNO632, Nitrosomonas sp. K1]; ATP (required as phosphate donor) [Rhodopseudomonas palustris, Nitrosomonas europaea, Nitrobacter winogradskyi, Nitrosomonas sp. TNO632, Nitrosomonas sp. K1]
Inhibitors (-): p-chloromercuribenzoate (strong) [Nitrosomonas europaea, Nitrosomonas sp. K1]; SDS (strong) [Nitrosomonas europaea, Nitrosomonas sp. K1]
Subunits: monomer (1 * 44600) [Nitrosomonas europaea]; monomer (1 * 44300) [Nitrosomonas sp. TNO632]; monomer (1 * 46100) [Nitrobacter winogradskyi]; monomer (1 * 43700) [Nitrosomonas sp. K1]; monomer (1 * 43400) [Rhodopseudomonas palustris]
Molecular weight: 43400 Da (1 * 43400) [Rhodopseudomonas palustris]; 43700 Da (1 * 43700) [Nitrosomonas sp. K1]; 44300 Da (1 * 44300) [Nitrosomonas sp. TNO632]; 44600 Da (1 * 44600) [Nitrosomonas europaea]; 46100 Da (1 * 46100) [Nitrobacter winogradskyi]
pH optimum: 8-8.5 [Nitrosomonas europaea, Nitrosomonas sp. K1]
Temperature optimum: 40 °C [Nitrosomonas sp. K1]; 50 °C [Nitrosomonas europaea]
pH stability: 7-9 (stable at 4°C for 48 h) [Rhodopseudomonas palustris, Nitrosomonas europaea, Nitrobacter winogradskyi, Nitrosomonas sp. TNO632, Nitrosomonas sp. K1]
Purification: to homogeneity [Rhodopseudomonas palustris, Nitrosomonas europaea, Nitrobacter winogradskyi, Nitrosomonas sp. TNO632, Nitrosomonas sp. K1]

Blattner, J.; Helfert, S.; Michels, P.; Clayton, C. Compartmentation of phosphoglycerate kinase in Trypanosoma brucei plays a critical role in parasite energy metabolism (1998), Proc. Natl. Acad. Sci. USA, 95, 11596-11600.
Organisms: Trypanosoma brucei
Protein: glycosomal PGKA and cytosolic PGKB isozymes; from mammalian blood stream and the gut of tsetse fly
Natural substrates and products: ADP + 3-phospho-D-glyceroyl phosphate <=> ATP + 3-phospho-D-glycerate
Substrates and products: ATP + 3-phospho-D-glycerate <=> ADP + 1,3-diphosphoglycerate
Cofactors: ADP; ATP (required as phosphate donor)
Localisation: cytosol (in parasites grown in the gut of tsetse fly); glycosome (in parasites grown in mammalian bloodstream); the catalytically active cytosolic isozyme is toxic and lethal for bloodstream parasites
Cloning: inducible expression of cytosolic isozyme in bloodstream parasites, toxicity depends on the expression level of active enzyme

McHarg, J.; Kelly, S.M.; Price, N.C.; Cooper, A.; Littlechild, J.A. Site-directed mutagenesis of proline 204 in the 'hinge' region of yeast phosphoglycerate kinase (1999), Eur. J. Biochem., 259, 939-945.
Organisms: Saccharomyces cerevisiae
Reaction and mechanism: ATP + 3-phospho-D-glycerate = ADP + 3-phospho-D-glyceroyl phosphate (Pro204 is important for stability and catalytic mechanism of the enzyme)
Natural substrates and products: ADP + 3-phospho-D-glyceroyl phosphate <=> ATP + 3-phospho-D-glycerate
Substrates and products: ATP + 3-phospho-D-glycerate <=> ADP + 1,3-diphosphoglycerate
Cofactors: ADP; ATP (required as phosphate donor)
Inhibitors (-): Guanidinium chloride (0.5 M, 30% loss of activity for the mutant P204H, 5% loss of activity for the wild-type, both are unfolded at 1 M)
KM: kinetics; 0.33 mM for ATP (wild-type enzyme, pH 7.5, 25°C); 0.77 mM for 3-phospho-D-glycerate (wild-type enzyme, pH 7.5, 25°C); 1.25 mM for ATP (mutant P204H, pH 7.5, 25°C); 2.5 mM for 3-phospho-D-glycerate (mutant P204H, pH 7.5, 25°C)
kcat: 3.4 s-1 for ATP (mutant P204H, pH 7.5, 25°C); 3.4 s-1 for 3-phospho-D-glycerate (mutant P204H, pH 7.5, 25°C); 354 s-1 for ATP (wild-type enzyme, pH 7.5, 25°C); 354 s-1 for 3-phospho-D-glycerate (wild-type enzyme, pH 7.5, 25°C)
Specific activity: 1.4 µmol/min/mg (purified mutant P204F); 4.5 µmol/min/mg (purified mutant P204H); 468 µmol/min/mg (purified wild-type enzyme)
Variants: P204F (site-directed mutagenesis, mutation in the hinge region of the enzyme, which plays a role in protein folding during catalysis, less well folded with considerable loss of secondary and tertiary structure, no activity); P204H (site-directed mutagenesis, mutation in the hinge region of the enzyme, which plays a role in protein folding during catalysis, secondary and tertiary structure is similar to the wild-type, but the mutant is less stable to heat and guanidinium chloride denaturation, 3-4fold increase of Km for 3-phospho-D-glycerate and ATP)
pH optimum: 7.5 (assay at)
Temperature optimum: 25 °C (assay at)
Stability: Pro204 is important for stability and catalytic mechanism of the enzyme
Cloning: overexpression in Saccharomyces cerevisiae

Ogino, T.; Iwama, M.; Kinouchi, J.; Shibagaki, Y.; Tsukamoto, T.; Mizumoto, K. Involvement of a cellular glycolytic enzyme, phosphoglycerate kinase, in Sendai virus transcription (1999), J. Biol. Chem., 274, 35999-36008.
Organisms: Bos taurus, Oryctolagus cuniculus, Saccharomyces cerevisiae, Homo sapiens
Protein: PGK1 (P00558) (isozyme PGK1) [Homo sapiens]
Natural substrates and products: ADP + 3-phospho-D-glyceroyl phosphate <=> ATP + 3-phospho-D-glycerate [Bos taurus, Oryctolagus cuniculus]; enzyme is identical with the socalled host factor, which activates RNA transcription in Sendai virus, when bound in a complex with host tubulin and a complementary factor [Saccharomyces cerevisiae, Bos taurus, Oryctolagus cuniculus, Homo sapiens]
Substrates and products: ATP + 3-phospho-D-glycerate <=> ADP + 1,3-diphosphoglycerate [Saccharomyces cerevisiae, Bos taurus, Oryctolagus cuniculus, Homo sapiens]
Cofactors: ADP [Saccharomyces cerevisiae, Bos taurus, Oryctolagus cuniculus, Homo sapiens]; ATP (required as phosphate donor) [Saccharomyces cerevisiae, Bos taurus, Oryctolagus cuniculus, Homo sapiens]
Specific activity: 481 µmol/min/mg (purified enzyme) [Bos taurus]
Source tissue: brain [Bos taurus]; leukocyte [Homo sapiens]; muscle [Bos taurus, Oryctolagus cuniculus]
Subunits: x * 46000, SDS-PAGE [Saccharomyces cerevisiae, Bos taurus]
Molecular weight: 46000 Da (x * 46000, SDS-PAGE) [Saccharomyces cerevisiae, Bos taurus]
pH optimum: 7.9 (assay at) [Bos taurus, Homo sapiens]
Temperature optimum: 25 °C (assay at) [Saccharomyces cerevisiae, Bos taurus, Oryctolagus cuniculus, Homo sapiens]
Cloning: expression of His-tagged isozyme PGK1 in Escherichia coli XL1-Blue [Homo sapiens]
Purification: from brain [Bos taurus]; recombinant as His-tagged enzyme from Escherichia coli [Homo sapiens]

Lay, A.J.; Jiang, X.M.; Kisker, O.; Flynn, E.; Underwood, A.; Condron, R.; Hogg, P.J. Phosphoglycerate kinase acts in tumor angiogenesis as a disulfide reductase (2000), Nature, 408, 869-873.
Organisms: Homo sapiens
Natural substrates and products: enzyme acts as a disulfide reductase, e.g. plasmin reductase, in tumour angiogenesis
Substrates and products: ATP + 3-phospho-D-glycerate <=> ADP + 1,3-diphosphoglycerate
Cofactors: ADP; ATP (required as phosphate donor)
Source tissue: AsPC-1 cell (pancreatic carcinoma cell line, low amount of enzyme compared to HT-1080 cells); BT-20 cell (breast carcinoma cell line, reduced amount of enzyme compared to HT-1080 cells); BxPC-3 cell (pancreatic carcinoma cell line, low amount of enzyme compared to HT-1080 cells); HS-766T cell (pancreatic carcinoma cell line, the same amount of enzyme compared to HT-1080 cells); HS-766T cell (pancreatic carcinoma cell line, reduced amount of enzyme compared to HT-1080 cells); HT-1080 cell; Lim1215 cell (colon carcinoma cell line, nearly the same amount of enzyme compared to HT-1080 cells); Lim1863 cell (colon carcinoma cell line, increased amount of enzyme compared to HT-1080 cells); Lim2412 cell (colon carcinoma cell line, increased amount of enzyme compared to HT-1080 cells); MCF-7 cell (breast carcinoma cell line, the same amount of enzyme compared to HT-1080 cells); MDA-MB-231 cell (breast carcinoma cell line, low amount of enzyme compared to HT-1080 cells); SU.86.86 cell (pancreatic carcinoma cell line, very high amount of enzyme compared to HT-1080 cells)
Cloning: DNA sequence determination and expression in Escherichia coli BL21(DE3)
Purification: recombinant enzyme from Escherichia coli

Bentahir, M.; Feller, G.; Aittaleb, M.; Lamotte-Brasseur, J.; Himri, T.; Chessa, J.P.; Gerday, C. Structural, kinetic, and calorimetric characterization of the cold-active phosphoglycerate kinase from the antarctic Pseudomonas sp. TACII18 (2000), J. Biol. Chem., 275, 11147-11153.
Organisms: Pseudomonas sp.
Protein: pgk (Q9RBS3) (gene pgk, strain TACII18)
Substrates and products: ATP + 3-phospho-D-glycerate <=> ADP + 1,3-diphosphoglycerate
Cofactors: ADP; ATP (required as phosphate donor)
Inhibitors (-): SO42- (above 50 mM)
KM: 0.21 mM for ATP (recombinant wild-type enzyme, pH 7.5, 25°C); 0.24 mM for ATP (native wild-type enzyme, pH 7.5, 25°C); 0.38 mM for ATP (recombinant His-tagged enzyme, pH 7.5, 25°C); 0.48 mM for 3-phospho-D-glycerate (native wild-type enzyme, pH 7.5, 25°C); 0.53 mM for 3-phospho-D-glycerate (recombinant wild-type enzyme, pH 7.5, 25°C); 0.89 mM for 3-phospho-D-glycerate (recombinant His-tagged enzyme, pH 7.5, 25°C)
kcat: temperature-dependence of kinetic; 362 s-1 for 3-phospho-D-glycerate (recombinant His-tagged enzyme); 411 s-1 for ATP (recombinant His-tagged enzyme); 500 s-1 for ATP (recombinant wild-type enzyme); 519 s-1 for ATP (native wild-type enzyme); 537 s-1 for 3-phospho-D-glycerate (recombinant wild-type enzyme); 540 s-1 for 3-phospho-D-glycerate (native wild-type enzyme)
Specific activity: 550 µmol/min/mg (purified recombinant His-tagged enzyme); 750 µmol/min/mg (purified recombinant wild-type and native wild-type enzyme)
Subunits: x * 40000, recombinant wild-type, SDS-PAGE
Molecular weight: 40000 Da (x * 40000, recombinant wild-type, SDS-PAGE)
pH optimum: 7.5 (assay at); 8 (recombinant wild-type)
Temperature optimum: 25 °C (assay at)
pI: 4.9 (recombinant wild-type)
Thermal stability: the recombinant His-tagged wild-type enzyme shows reduced thermostability compared to the native and recombinant wild-type without tag
Cloning: gene pgk, DNA and amino acid sequence determination, overexpression as native and His-tagged wild-type enzyme in Escherichia coli BL21(DE3), the His-tag strongly alters the enzymes properties, e.g. thermostability, kinetic parameters like kcat and Km
Purification: native wild-type from Pseudomonas sp., and recombinant native and His-tagged enzyme from Escherichia coli as , to homogeneity

Hong, S.J.; Seong, K.Y.; Sohn, W.M.; Song, K.Y. Molecular cloning and immunological characterization of phosphoglycerate kinase from Clonorchis sinensis (2000), Mol. Biochem. Parasitol., 108, 207-216.
Organisms: Clonorchis sinensis
Protein: PGK (P50311)
Substrates and products: ATP + 3-phospho-D-glycerate <=> ADP + 1,3-diphosphoglycerate
Cofactors: ADP; ATP (required as phosphate donor)
Specific activity: 530 µmol/min/mg (purified, detagged recombinant enzyme)
Subunits: x * 45000, SDS-PAGE; secondary structure
Molecular weight: 45000 Da (x * 45000, SDS-PAGE)
pH optimum: 7.6 (assay at)
Temperature optimum: 25 °C (assay at)
Cloning: cloned from genetic library, DNA sequence determination and analysis, expression in Escherichia coli as glutathione-S-transferase-fusion protein, which is subsequently cleaved off with thrombin
Purification: recombinant as glutathione-S-transferase-tagged enzyme from Escherichia coli, to homogeneity
Application: medicine (enzyme of parasite is target for vaccine and drug development, enzyme elicits antibodies and can therefore be utilized as immunoreagent in serodiagnostics for clonorchiasis)

Kovari, Z.; Flachner, B.; Naray-Szabo, G.; Vas, M. Crystallographic and thiol-reactivity studies on the complex of pig muscle phosphoglycerate kinase with ATP analogues: correlation between nucleotide binding mode and helix flexibility (2002), Biochemistry, 41, 8796-8806.
Organisms: Sus scrofa
Protein: PGK1 (Q7SIB7)
Substrates and products: ATP + 3-phospho-D-glycerate <=> ADP + 1,3-diphosphoglycerate
Cofactors: ADP; ATP (required as phosphate donor)
Inhibitors (-): 5,5'-dithiobis(2-nitrobenzoic acid) (nucleotide ligands protect, e.g. MgATP2-, MgADP-, Mg-beta,gamma-methylene-adenosine-5'-triphosphate, Mg-beta,gamma-imido-adenosine-5'-triphosphate); beta,gamma-imido-adenosine-5'-triphosphate (binding structure; i.e. AMP-PNP, an ATP analogue); beta,gamma-methylene-adenosine-5'-triphosphate (binding structure; i.e. AMP-PCP, an ATP analogue); iodoacetamide (nucleotide ligands protect, e.g. MgATP2-, MgADP-, Mg-beta,gamma-methylene-adenosine-5'-triphosphate, Mg-beta,gamma-imido-adenosine-5'-triphosphate); Mg-beta,gamma-imido-adenosine-5'-triphosphate; Mg-beta,gamma-methylene-adenosine-5'-triphosphate; MgADP-
Ki: 0.039 mM for MgADP- (pH 7.5, 20°C); 0.58 mM for Mg-beta,gamma-imido-adenosine-5'-triphosphate (pH 7.5, 20°C); 1.21 mM for Mg-beta,gamma-methylene-adenosine-5'-triphosphate (pH 7.5, 20°C)
Source tissue: muscle
Crystal structure: enzyme in ternary complex with Mg2+-bound ATP analogue inhibitors Mg-beta,gamma-methylene-adenosine-5'-triphosphate and Mg-beta,gamma-imido-adenosine-5'-triphosphate, and substrate 3-phospho-D-glycerate, hanging drop vapour diffusion method, reservoir solution: 10 mM beta,gamma-methylene-adenosine-5'-triphosphate, 12 mM MgCl2, 10 mM 3-phospho-D-glycerate, 27-28% w/w polyethylene glycol 8000, pH 7.0, 15°C, a few weeks, X-ray structure determination and analysis

Tougard, P.; Bizebard, T.; Ritco-Vonsovici, M.; Minard, P.; Desmadril, M. Structure of a circularly permuted phosphoglycerate kinase (2002), Acta Crystallogr. Sect. D, 58, 2018-2023.
Organisms: Saccharomyces cerevisiae
Protein: PGK1 (P00560)
Substrates and products: ATP + 3-phospho-D-glycerate <=> ADP + 1,3-diphosphoglycerate
Cofactors: ADP; ATP (required as phosphate donor)
Variants: construction of mutant 72p yPGK: direct connection of C- and N-terminal residues of the wild-type to form the mutant which harbors new termini within the N-terminal domain, study of protein folding
Crystal structure: mutant 72p yPGK

Tougard, P.; Le, T.H.; Minard, P.; Desmadril, M.; Yon, J.M.; Bizebard, T.; Lebras, G.; Dumas, C. Structural and functional properties of mutant Arg203Pro from yeast phosphoglycerate kinase, as a model of phosphoglycerate kinase-Uppsala (1996), Protein Eng., 9, 181-187.
Organisms: Homo sapiens, Saccharomyces cerevisiae
Protein: mutant pathological variant phosphoglycerate kinase-Uppsala with R206P [Homo sapiens]
Substrates and products: ATP + 3-phospho-D-glycerate <=> ADP + 1,3-diphosphoglycerate [Homo sapiens, Saccharomyces cerevisiae]
Cofactors: ADP [Homo sapiens, Saccharomyces cerevisiae]; ATP (required as phosphate donor) [Homo sapiens, Saccharomyces cerevisiae]
Variants: R203P (three-dimensional structure analysis, kcat is reduced by 10-20%, mostly unaltered kinetic parameter, decreased stability compared to the wild-type) [Saccharomyces cerevisiae]; R206P (naturally occuring mutant variant phosphoglycerate kinase-Uppsala, associated with chronic nonspherocytic hemolytic anemia, structure study via comparison to constructed mutant analogue in yeast) [Homo sapiens]

Szilagyi, A.N.; Ghosh, M.; Garman, E.; Vas, M. A 1.8 A resolution structure of pig muscle 3-phosphoglycerate kinase with bound MgADP and 3-phosphoglycerate in open conformation: new insight into the role of the nucleotide in domain closure (2001), J. Mol. Biol., 306, 499-511.
Organisms: Sus scrofa
Protein: PGK1 (Q7SIB7)
Reaction and mechanism: ATP + 3-phospho-D-glycerate = ADP + 3-phospho-D-glyceroyl phosphate (mechanism); ATP + 3-phospho-D-glycerate = ADP + 3-phospho-D-glyceroyl phosphate (substrate binding conformations of the 2 enzyme domains)
Substrates and products: ATP + 3-phospho-D-glycerate <=> ADP + 1,3-diphosphoglycerate
Cofactors: ADP; ATP (required as phosphate donor)
Source tissue: muscle
Crystal structure: enzyme in ternary complex with MgADP and 3-phospho-D-glycerate, X-ray structure determination and analysis of the open and closed conformation during substrate binding

Mandelman, D.; Bentahir, M.; Feller, G.; Gerday, C.; Haser, R. Crystallization and preliminary X-ray analysis of a bacterial psychrophilic enzyme, phosphoglycerate kinase (2001), Acta Crystallogr. Sect. D, 57, 1666-1668.
Organisms: Pseudomonas sp.
Protein: pgk (Q9RBS3) (gene pgk, strain TACII18)
Substrates and products: ATP + 3-phospho-D-glycerate <=> ADP + 1,3-diphosphoglycerate
Cofactors: ADP; ATP (required as phosphate donor)
Specific activity: high specific activity at low temperature, cold-adapted organism
Thermal stability: decreased thermostability, cold-adapted organism
Crystal structure: crystallization as native enzyme within 8-12 months or in complex with 3-phosphoglycerate and ATP analogue inhibitor beta,gamma-imido-adenosine-5'-triphosphate within 2-3 days, X-ray diffraction structure determination and analysis

Bourniquel, A.A.; Mollet, B. Purification and characterization of the 3-phosphoglycerate kinase from the thermophile Lactobacillus delbrueckii subsp. lactis (2002), Int. Dairy J., 12, 723-728.
Organisms: Lactobacillus delbrueckii subsp. lactis, Lactobacillus delbrueckii subsp. lactis NCC88
Natural substrates and products: ADP + 3-phospho-D-glyceroyl phosphate <=> ATP + 3-phospho-D-glycerate [Lactobacillus delbrueckii subsp. lactis, Lactobacillus delbrueckii subsp. lactis NCC88]; phylogenetic tree [Lactobacillus delbrueckii subsp. lactis, Lactobacillus delbrueckii subsp. lactis NCC88]
Substrates and products: ATP + 3-phospho-D-glycerate <=> ADP + 1,3-diphosphoglycerate [Lactobacillus delbrueckii subsp. lactis, Lactobacillus delbrueckii subsp. lactis NCC88]
Cofactors: ADP [Lactobacillus delbrueckii subsp. lactis]; ATP (required as phosphate donor) [Lactobacillus delbrueckii subsp. lactis]
KM: 0.7 mM for ATP (pH 6.8, 45°C) [Lactobacillus delbrueckii subsp. lactis]; 2.6 mM for 3-phospho-D-glycerate (pH 6.8, 45°C) [Lactobacillus delbrueckii subsp. lactis]
Specific activity: 605 µmol/min/mg (purified enzyme) [Lactobacillus delbrueckii subsp. lactis]
Subunits: monomer (1 * 46000, SDS-PAGE) [Lactobacillus delbrueckii subsp. lactis]
Molecular weight: 45000 Da (gel filtration) [Lactobacillus delbrueckii subsp. lactis]; 46000 Da (1 * 46000, SDS-PAGE) [Lactobacillus delbrueckii subsp. lactis]
pH optimum: 6.8 [Lactobacillus delbrueckii subsp. lactis]
pH range: 5.5-7.6 (90% activity at pH 6.0 and pH 7.4, 70% activity at pH 5.5, about 35% activity at pH 7.6) [Lactobacillus delbrueckii subsp. lactis]
Temperature optimum: 45 °C [Lactobacillus delbrueckii subsp. lactis]
Storage: 4°C, purified enzyme, 20 mM Tris-HCl, pH 7.4, 50 mM KCl, 10 mM MgCl2, 0.1 mM EDTA, 7 mM 2-mercaptoethanol, at least 4 months stable [Lactobacillus delbrueckii subsp. lactis]
Purification: 77fold, to homogeneity [Lactobacillus delbrueckii subsp. lactis]

Mukherjee, K.; Ghosh, S.; Ray, M.; Ray, S. Purification and characterization of 3-phosphoglycerate kinase from Ehrlich ascites carcinoma cells (2002), Indian J. Biochem. Biophys., 39, 332-341.
Organisms: Mus musculus
Protein: Swiss albino mice
Substrates and products: ATP + 3-phospho-D-glycerate <=> ADP + 1,3-diphosphoglycerate
Cofactors: ADP; ATP (required as phosphate donor)
Metals and ions: divalent cation (Mg2+ or Mn2+); Mg2+ (0.8 m Mg2+ and 0.5 mM Mn2+ are optimal); Mn2+ (0.8 mM Mg2+ and 0.5 mM Mn2+ are optimal)
Activators (+): no effect by glucose 6-phosphate, fructose 6-phosphate, fructose 1,6-phosphate, pyruvate, phosphoenolpyruvate and lactate
Inhibitors (-): ADP (inhibitory in forward reaction); citrate (40% inhibition at 50 mM); no effect by glucose 6-phosphate, fructose 6-phosphate, fructose 1,6-phosphate, pyruvate, phosphoenolpyruvate and lactate
Ki: 0.08 mM for ADP (pH 6.5, 25°C, versus ATP); 0.175 mM for ADP (pH 6.5, 25°C, versus 3-phospho-D-glycerate)
KM: Km values at different pH-values; 0.11 mM for ATP (pH 6.9, 25°C); 0.2 mM for 3-phospho-D-glycerate (pH 6.9, 25°C)
Specific activity: 169 µmol/min/mg (purified enzyme)
Source tissue: Ehrlich ascites carcinoma cell (from intraperitoneal cavity)
Subunits: monomer (1 * 47000, SDS-PAGE)
Molecular weight: 47000 Da (gel filtration)
pH optimum: 6-7.5
pH range: 5.4-8 (30% activity at pH 5.4, 60% activity at pH 8.0)
Temperature optimum: 25 °C (assay at)
Stability: optimal stabilization at 1 mM EDTA and 5 mM 2-mercaptoethanol
Purification: 876fold, to homogeneity

Duan, Z.; Lamendola, D.E.; Yusuf, R.Z.; Penson, R.T.; Preffer, F.I.; Seiden, M.V. Overexpression of human phosphoglycerate kinase 1 (PGK1) induces a multidrug resistance phenotype (2002), Anticancer Res., 22, 1933-1941.
Organisms: Homo sapiens
Protein: isozyme PGK1
Natural substrates and products: induction of multidrug resistance in cancer cell lines by overexpression of isozyme PGK1
Substrates and products: ATP + 3-phospho-D-glycerate <=> ADP + 1,3-diphosphoglycerate
Source tissue: SW-626 cell (ovarian cancer cell line)
Cloning: functional overexpression of isozyme PGK1 in paclitaxel-sensitive, human osteogenic sarcoma cell line U-2OS, inducing a multidrug resistant phenotype

Krishnan, P.; Fu, Q.; Lam, W.; Liou, J.Y.; Dutschman, G.; Cheng, Y.C. Phosphorylation of pyrimidine deoxynucleoside analog diphosphates: selective phosphorylation of L-nucleoside analog diphosphates by 3-phosphoglycerate kinase (2002), J. Biol. Chem., 277, 5453-5459.
Organisms: Homo sapiens, Saccharomyces cerevisiae
Protein: commercial product [Saccharomyces cerevisiae]
Substrates and products: 2',3'-dideoxy-2',3'-didehydro-beta-L(-)-5-fluorodeoxycytidine 5'-triphosphate + 3-phospho-D-glycerate -> 2',3'-dideoxy-2',3'-didehydro-beta-L(-)-5-fluorodeoxycytidine 5'-diphosphate + 1,3-diphosphoglycerate (isozyme PGK1) [Saccharomyces cerevisiae]; 2',3'-dideoxy-2',3'-didehydro-beta-L(-)-5-fluorodeoxycytidine 5'-triphosphate + 3-phospho-D-glycerate -> 2',3'-dideoxy-2',3'-didehydro-beta-L(-)-5-fluorodeoxycytidine 5'-diphosphate + 1,3-diphosphoglycerate (3.6fold higher activity compared to 2'-deoxycytidine) [Saccharomyces cerevisiae]; 2'-deoxycytidine 5'-triphosphate + 3-phospho-D-glycerate -> 2'-deoxycytidine 5'-diphosphate + 1,3-diphosphoglycerate (isozyme PGK1) [Saccharomyces cerevisiae]; beta-L(-)-dioxolanecytidine 5'-triphosphate + 3-phospho-D-glycerate -> beta-L(-)-dioxolanecytidine 5'-diphosphate + 1,3-diphosphoglycerate (isozyme PGK1) [Saccharomyces cerevisiae]; beta-L(-)-dioxolanecytidine 5'-triphosphate + 3-phospho-D-glycerate -> beta-L(-)-dioxolanecytidine 5'-diphosphate + 1,3-diphosphoglycerate (3fold higher activity compared to 2'-deoxycytidine) [Saccharomyces cerevisiae]; beta-L-2',3'-dideoxy-3'-thiacytidine 5'-triphosphate + 3-phospho-D-glycerate -> beta-L-2',3'-dideoxy-3'-thiacytidine 5'-diphosphate + 1,3-diphosphoglycerate (isozyme PGK1) [Saccharomyces cerevisiae]; beta-L-2',3'-dideoxy-3'-thiacytidine 5'-triphosphate + 3-phospho-D-glycerate -> beta-L-2',3'-dideoxy-3'-thiacytidine 5'-diphosphate + 1,3-diphosphoglycerate (4fold higher activity compared to 2'-deoxycytidine) [Saccharomyces cerevisiae]; 2',3'-dideoxycytidine is a very poor substrate [Saccharomyces cerevisiae]
Inhibitors (-): 1-beta-D-arabinofuranosylcytosine [Homo sapiens]; 1-beta-D-arabinofuranosylcytosine 5'-diphosphate [Homo sapiens]; 2',2'-difluorodeoxycytidine [Homo sapiens]; 2',2'-difluorodeoxycytidine 5'-diphosphate (i.e. gemcitabine) [Homo sapiens]; 2',3'-dideoxy-2',3'-didehydro-beta-L(-)-5-fluorodeoxycytidine [Homo sapiens]; 2',3'-dideoxy-2',3'-didehydro-beta-L(-)-5-fluorodeoxycytidine 5'-diphosphate [Homo sapiens]; 2'-fluoro-5-methyl-beta-L-arabinofuranosyluracil [Homo sapiens]; 2'-fluoro-5-methyl-beta-L-arabinofuranosyluracil 5'-diphosphate [Homo sapiens]; beta-L-2',3'-dideoxy-3'-thiacytidine [Homo sapiens]; beta-L-2',3'-dideoxy-3'-thiacytidine diphosphate [Homo sapiens]; D-2',3'-dideoxycytidine [Homo sapiens]; L-2',3'-dideoxycytidine [Homo sapiens]
Ki: 0.045 mM for D-2',3'-dideoxycytidine (pH 7.5) [Homo sapiens]; 0.065 mM for 2'-fluoro-5-methyl-beta-L-arabinofuranosyluracil (pH 7.5) [Homo sapiens]; 0.087 mM for 2',2'-difluorodeoxycytidine (pH 7.5) [Homo sapiens]; 0.109 mM for 1-beta-D-arabinofuranosylcytosine (pH 7.5) [Homo sapiens]; 0.12 mM for 2',3'-dideoxy-2',3'-didehydro-beta-L(-)-5-fluorodeoxycytidine (pH 7.5) [Homo sapiens]; 0.125 mM for L-2',3'-dideoxycytidine (pH 7.5) [Homo sapiens]; 0.25 mM for beta-L-2',3'-dideoxy-3'-thiacytidine (pH 7.5) [Homo sapiens]
Specific activity: 184 µmol/min/mg (purified enzyme) [Homo sapiens]
Source tissue: Hep-G2 cell [Homo sapiens]

Gallois-Montbrun, S.; Faraj, A.; Seclaman, E.; Sommadossi, J.P.; Deville-Bonne, D.; Veron, M. Broad specificity of human phosphoglycerate kinase for antiviral nucleoside analogs (2004), Biochem. Pharmacol., 68, 1749-1756.
Organisms: Homo sapiens
Natural substrates and products: the enzyme may be involved in the cellular activation of several antiviral nucleoside analogs including dideoxyinosine, acyclovir, L-2'-deoxycytosine and L-2'-deoxythymidine
Substrates and products: 2',3'-didehydro-2',3'-dideoxythymidine triphosphate + 3-phospho-D-glycerate -> 2',3'-didehydro-2',3'-dideoxythymidine diphosphate + 3-phospho-D-glyceroyl phosphate; 2',3'-dideoxy-GTP + 3-phospho-D-glycerate -> 2',3'-dideoxy-GDP + 3-phospho-D-glyceroyl phosphate; 2'-dATP + 3-phospho-D-glycerate -> 2'-dADP + 3-phospho-D-glyceroyl phosphate; 2'-deoxycytidine 5'-triphosphate + 3-phospho-D-glycerate -> 2'-deoxycytidine 5'-diphosphate + 1,3-diphosphoglycerate; 2'-dGTP + 3-phospho-D-glycerate -> 2'-dGDP + 3-phospho-D-glyceroyl phosphate; 2'-dTTP + 3-phospho-D-glycerate -> 2'-dTDP + 3-phospho-D-glyceroyl phosphate; 3'-deoxy-3'-azidothymidine triphosphate + 3-phospho-D-glycerate -> 3'-deoxy-3'-azidothymidine diphosphate + 3-phospho-D-glyceroyl phosphate; acyclovir triphosphate + 3-phospho-D-glycerate -> acyclovir diphosphate + 3-phospho-D-glyceroyl phosphate; D-ATP + 3-phospho-D-glycerate -> D-ADP + 3-phospho-D-glyceroyl phosphate; D-CTP + 3-phospho-D-glycerate -> D-CDP + 3-phospho-D-glyceroyl phosphate; D-GTP + 3-phospho-D-glycerate -> D-GDP + 3-phospho-D-glyceroyl phosphate; L-2'-dATP + 3-phospho-D-glycerate -> L-2'-dADP + 3-phospho-D-glyceroyl phosphate; L-2'-dCTP + 3-phospho-D-glycerate <=> L-2'-dCDP + 3-phospho-D-glyceroyl phosphate; L-2'-dGTP + 3-phospho-D-glycerate -> L-2'-dGDP + 3-phospho-D-glyceroyl phosphate; L-2'-dTTP + 3-phospho-D-glycerate -> L-2'-dTDP + 3-phospho-D-glyceroyl phosphate; L-ATP + 3-phospho-D-glycerate -> L-ADP + 3-phospho-D-glyceroyl phosphate; L-CTP + 3-phospho-D-glycerate -> L-CDP + 3-phospho-D-glyceroyl phosphate; L-GTP + 3-phospho-D-glycerate -> L-GDP + 3-phospho-D-glyceroyl phosphate; L-UTP + 3-phospho-D-glycerate -> L-UDP + 3-phospho-D-glyceroyl phosphate; UTP + 3-phospho-D-glycerate -> UDP + 3-phospho-D-glyceroyl phosphate
KM: 0.15 mM for L-GTP; 0.3 mM for L-ATP; 0.5 mM for D-GTP; 0.5 mM for D-ATP; 1 mM for L-2'-dGTP; 1.5 mM for L-CTP; 2.5 mM for L-2'-dCTP
kcat: 4 s-1 for 2'-dCTP; 10 s-1 for CTP; 100 s-1 for L-ATP; 110 s-1 for 2'-dGTP; 120 s-1 for L-GTP; 420 s-1 for D-GTP; 500 s-1 for D-ATP
Names used: hPGK